Reaction: UMP (MNXM1104823) + 2-N,3-O-bis[(3R)-3-hydroxytetradecanoyl]-alpha-D-glucosaminyl 1-phosphate (MNXM1371373) = UDP-2-N,3-O-bis[(3R)-3-hydroxytetradecanoyl]-alpha-D-glucosamine (MNXM722355)
Not balanced or not checked.

The same reaction in each source database:
- ModelSEED: UDP-2,3-bis(3-hydroxytetradecanoyl)glucosamine = UMP + Lipid X

Names: LIPIDXSYNTHESIS-RXN; reac_476

Source identifiers: ModelSEED rxn30726
MetaNetX MNXR179374
